Ligand: grosheimin
Type: natural product

Targets:
- TAS2R43 [TAS2R43] (agonist; pEC50 5.2; human; PMID 26406243)
- TAS2R46 [TAS2R46] (agonist; pEC50 5.2; human; PMID 26406243)